Reaction: L-valine + Rhizocticin A + ATP = H(+) + ADP + rhizocticin B + phosphate
Mass and charge balanced.
Compounds:
- L-valine (MNXM199; chebi:57762), C5H11NO2, charge 0, SMILES CC(C)[C@H]([NH3+])C(=O)[O-]
- Rhizocticin A (MNXM21569; chebi:81400), C11H22N5O6P, charge 0, SMILES N=C(N)NCCC[C@H](N)C(=O)N[C@@H](/C=C\CP(=O)(O)O)C(=O)O
- ATP (MNXM3; chebi:30616), C10H12N5O13P3, charge -4, SMILES NC1=NC=NC2=C1N=CN2[C@@H]1O[C@H](COP(=O)([O-])OP(=O)([O-])OP(=O)([O-])[O-])[C@@H](O)[C@H]1O
- H(+) (MNXM1; mnx:PROTON), H, charge 1, SMILES [H+]
- ADP (MNXM40333; chebi:456216), C10H12N5O10P2, charge -3, SMILES NC1=NC=NC2=C1N=CN2[C@@H]1O[C@H](COP(=O)([O-])OP(=O)([O-])[O-])[C@@H](O)[C@H]1O
- rhizocticin B (MNXM732536; metacycM:CPD-16792), C16H31N6O7P, charge 0, SMILES CC(C)[C@H]([NH3+])C(=O)N[C@@H](CCCNC(N)=[NH2+])C(=O)N[C@@H](/C=C\CP(=O)([O-])O)C(=O)[O-]
- phosphate (MNXM9; chebi:43474), HO4P, charge -2, SMILES [H]OP(=O)([O-])[O-]

The same reaction in each source database:
- MetaCyc: ATP + rhizocticin A + L-valine => ADP + phosphate + rhizocticin B + H+
- ModelSEED: ATP + L-Valine + Rhizocticin A = ADP + Phosphate + H+ + L-Val-L-Arg-APPA

Names: rhizoctricin A-valine ligase
EC numbers: 6.3.2
Source identifiers: MetaCyc RXN-15549, ModelSEED rxn47505
MetaNetX MNXR119440
